MNXR110710: reaction in the MetaNetX namespace

Reaction: acetyl-CoA (MNXM1104266) + 25-O-deacetyl-27-O-demethylrifamycin SV (MNXM730940) = H(+) (MNXM1) + CoA (MNXM727276) + 27-O-demethylrifamycin SV (MNXM738051)
Mass and charge balanced.
Compounds:
- acetyl-CoA (MNXM1104266; chebi:57288), C23H34N7O17P3S, charge -4, SMILES CC(=O)SCCNC(=O)CCNC(=O)[C@H](O)C(C)(C)COP(=O)([O-])OP(=O)([O-])OC[C@H]1O[C@@H](N2C=NC3=C2N=CN=C3N)[C@H](O)[C@@H]1OP(=O)([O-])[O-]
- 25-O-deacetyl-27-O-demethylrifamycin SV (MNXM730940; metacycM:CPD-10238), C34H43NO11, charge 0, SMILES CC1=C(O)C2=C3C(O)=CC(=C2O)NC(=O)/C(C)=C\C=C\[C@H](C)[C@H](O)[C@@H](C)[C@@H](O)[C@@H](C)[C@H](O)[C@H](C)[C@@H](O)/C=C/O[C@@]2(C)OC1=C3C2=O
- H(+) (MNXM1; mnx:PROTON), H, charge 1, SMILES [H+]
- CoA (MNXM727276; chebi:57287), C21H32N7O16P3S, charge -4, SMILES CC(C)(COP(=O)([O-])OP(=O)([O-])OC[C@H]1O[C@@H](N2C=NC3=C2N=CN=C3N)[C@H](O)[C@@H]1OP(=O)([O-])[O-])[C@@H](O)C(=O)NCCC(=O)NCCS
- 27-O-demethylrifamycin SV (MNXM738051; chebi:84572), C36H44NO12, charge -1, SMILES CC(=O)O[C@H]1[C@H](C)[C@H](O)[C@H](C)[C@@H](O)[C@@H](C)/C=C/C=C(/C)C(=O)NC2=C(O)C3=C(C(O)=C2)C2=C(O[C@](C)(O/C=C/[C@H](O)[C@H]1C)C2=O)C(C)=C3[O-]
EC numbers: 2.3.1

The same reaction in each source database:
- KEGG R06997: Acetyl-CoA + 27-O-Demethyl-25-O-desacetylrifamycin SV <=> CoA + 27-O-Demethylrifamycin SV
- MetaCyc RXN-9610: 25-O-deacetyl-27-O-demethylrifamycin SV + acetyl-CoA => 27-O-demethyl-rifamycin SV + coenzyme A
- ModelSEED rxn39784: Acetyl-CoA + Demethyl-desacetyl-rifamycin SV = CoA + 27-O-Demethyl-rifamycin SV
